Reaction: 3,4-Dihydroxy-3,4-dihydro-9-fluorenone <-> H2O + 4-Hydroxy-9-fluorenone (SABIO-RK)